RVS161 (SGD:S000000602)
Organism: Saccharomyces cerevisiae S288C
Type: Gene Ontology causal activity model

Annotated activities:
- RVS161 has cytoskeletal protein binding; input RVS167 [physical interaction: PMID 10388809]
- RVS161 acts in response to starvation [mutant phenotype: PMID 1776363]
- RVS161 acts in lipid tube assembly [direct assay: PMID 20610658]
- RVS161 acts in actin cortical patch localization [mutant phenotype: PMID 8590801]
- RVS161 acts in response to osmotic stress [mutant phenotype: PMID 1776363]
- RVS161 acts in actin cytoskeleton organization [mutant phenotype: PMID 7891662]
- RVS161 acts in endocytosis [mutant phenotype: PMID 8590801]
- RVS161 acts in conjugation with cellular fusion [mutant phenotype: PMID 11096097]
- RVS161 acts in plasma membrane tubulation [direct assay: PMID 27093085]
Other statements:
- RVS161 (contributes to lipid binding) [direct assay: PMID 27093085]
- RVS161 (located in actin cortical patch) [direct assay: PMID 16239147]
- RVS161 (located in cytosol) [high throughput direct assay: PMID 26928762]
- RVS161 (located in mating projection tip) [high throughput direct assay: PMID 19053807]
- RVS161 (located in mating projection) [direct assay: PMID 9566960]
- RVS161 (located in membrane raft) [direct assay: PMID 12477802]
- RVS161 (part of Rvs161p-Rvs167p complex) [physical interaction: PMID 20610658]